Interactions between radical damage, inflammation, and distal injury
Chronic Kidney Disease Influences Multiple Systems: Describing the Relationship between Oxidative Stress, Inflammation, Kidney Damage, and Concomitant Disease. Patrick S. Tucker, et al. Oxid Med Cell Longev. 2015;2015:806358. PMC4377508, F3

Interactions between radical damage, inflammation, and distal injury. Intermediates in grey initiate damage of the molecular components of renal tissue. Compounds in white, although not directly damaging, are involved in harmful reactions. Damage resulting from intermediates in grey promotes an inflammatory response during which additional superoxide is released via phagocytic NADPH oxidase activity. If sustained, this process may lead to a systemic inflammatory response that can result in damage to tissues that are distal to the kidney, such as the pancreas (type 2 diabetes) and vasculature (cardiovascular disease), via related increases in the production of reactive oxygen species (ROS). For example, the transcription of NF-κB-dependent genes may regulate levels of cellular ROS; the NF-κB pathway may be activated by stimulation of proinflammatory receptors, such as the TNF receptor superfamily. In turn, NF-κB activation may also be regulated by cellular levels of ROS; ROS can activate NF-κB through alternative IκB phosphorylation, resulting in the degradation of IκB.
